sirohydrochlorin nickelchelatase
EC 4.99.1.11
Class: Lyases > Other lyases > Sole sub-subclass for lyases that do not belong in the other subclasses
Systematic name: Ni-sirohydrochlorin nickel-lyase (sirohydrochlorin-forming)
Also called: cfbA (gene name)

Reaction:
Ni-sirohydrochlorin + 2 H+ = sirohydrochlorin + Ni2+

Reactions in KEGG:
Sirohydrochlorin + Nickel(2+) <=> Nickel-sirohydrochlorin + 2 H+ (R11626)

Substrates:
Ni-sirohydrochlorin; H+

Products:
sirohydrochlorin; Ni2+

Pathways:
Porphyrin metabolism (map00860)
Metabolic pathways (map01100)
Biosynthesis of secondary metabolites (map01110)
Microbial metabolism in diverse environments (map01120)

Comment:
The enzyme, studied from the methanogenic archaeon Methanosarcina acetivorans, participates in the biosynthesis of the nickel-containing tetrapyrrole cofactor coenzyme F430, which is required by EC 2.8.4.1, coenzyme-B sulfoethylthiotransferase. It catalyses the insertion of the nickel ion into sirohydrochlorin.

Orthologs:
sirohydrochlorin cobalto/nickelchelatase (cfbA, K22011)

History:
EC 4.99.1.11 created 2017

References:
Zheng K et al. The biosynthetic pathway of coenzyme F430 in methanogenic and methanotrophic archaea. Science 354:339-342 (2016) PMID:27846569
